Reaction: H2O + AVQSKPPSKRDPPKMHTD <-> TD + AVQSKPPSKRDPPKMH (SABIO-RK)

Solanum lycopersicum: Acting on peptide bonds (peptide hydrolases) (EC 3.4).
  AVQSKPPSKRDPPKMHTD + H2O => TD + AVQSKPPSKRDPPKMH; rate law Michaelis-Menten; recombinant; pH 8, 25 °C; concentration(unknown compound) 0.024 mg/ml, Km(AVQSKPPSKRDPPKMHTD) 6.67e-05 ± 1.81e-05 M, kcat/Km(AVQSKPPSKRDPPKMHTD) 50 M^-1 s^-1, Vmax 1.833e-13 ± 3.333e-13 mol/s, concentration(AVQSKPPSKRDPPKMHTD) 2.5e-06 to 0.0002 M